ADAP1 (Homo sapiens): relations recorded in PhosphoSitePlus

ADAP1 has its phosphorylation controlled by PRKCA [PMID 12893243]; PRKCE [PMID 12893243].